Reaction: ADP-D-glycero-D-manno-heptose <-> ADP-L-glycero-D-manno-heptose (SABIO-RK)

Escherichia coli: ADP-glyceromanno-heptose 6-epimerase (EC 5.1.3.20), hldD (P67910). Source: Evidence that NADP+ is the physiological cofactor of ADP-L-glycero-D-mannoheptose 6-epimerase (PMID 11313358).
  - ADP-D-glycero-D-manno-heptose => ADP-L-glycero-D-manno-heptose; cofactor NADP+; Vmax 4.333e-07 ± 1.167e-08 mol s^-1 g^-1, concentration(NADP+) 4e-05 to 0.0002 M, concentration(ADP-D-glycero-D-manno-heptose) 5.4e-05 M, Kd(NADP+) 2.6e-05 ± 2e-07 M
  - ADP-D-glycero-D-manno-heptose => ADP-L-glycero-D-manno-heptose; cofactor NAD+; concentration(ADP-D-glycero-D-manno-heptose) 5.4e-05 M, concentration(NAD+) 4e-05 to 0.0002 M, Kd(NAD+) 4.5e-05 ± 3e-07 M, Vmax 2.833e-07 ± 4e-08 mol s^-1 g^-1
Escherichia coli: ADP-glyceromanno-heptose 6-epimerase (EC 5.1.3.20), hldD (P67910). Source: Purification and properties of the Escherichia coli K-12 NAD-dependent nucleotide diphosphosugar epimerase, ADP-L-glycero-D-mannoheptose 6-epimerase (PMID 7929099).
  - ADP-D-glycero-D-manno-heptose => ADP-L-glycero-D-manno-heptose; rate law Michaelis-Menten; pH 8.5, 37 °C; concentration(unknown compound) 0.00013 mg/ml, concentration(ADP-D-glycero-D-manno-heptose) 0 to 0.0002 M, specific enz. activity 1.45e-08 mol s^-1 g^-1, Km(ADP-D-glycero-D-manno-heptose) 0.0001 M, Vmax 2.55e-05 mol s^-1 g^-1